HOATZ (Homo sapiens): relations recorded in Comparative Toxicogenomics Database

HOATZ is affected by aflatoxin B1 [PMID 27153756]; benzo[a]pyrene [PMID 27901495]; ethylparaben [PMID 37690743]; triclosan [PMID 30510588]; valproic acid [PMID 29154799].